Peptidoglycan biosynthesis in Haemophilus influenzae (strain ATCC 51907 / DSM 11121 / KW20 / Rd)

Class: Cell wall biogenesis

Member: Putative L,D-transpeptidase HI_1667, gene HI_1667, UniProt P44285, EC 2.-.-.-
  Location: Membrane; Single-pass membrane protein
Member: D-alanyl-D-alanine carboxypeptidase DacA, gene dacA (HI_0029), UniProt P44466, EC 3.4.16.4
  Preferential cleavage: (Ac)2-L-Lys-D-Ala-|-D-Ala. Also transpeptidation of peptidyl-alanyl moieties that are N-acyl substituents of D-alanine.
  Location: Cell inner membrane; Peripheral membrane protein
Member: D-alanyl-D-alanine carboxypeptidase DacB, gene dacB (HI_1330), UniProt P45161, EC 3.4.16.4, 3.4.21.-
  Preferential cleavage: (Ac)2-L-Lys-D-Ala-|-D-Ala. Also transpeptidation of peptidyl-alanyl moieties that are N-acyl substituents of D-alanine.
  Location: Periplasm
  Function: Not involved in transpeptidation but exclusively catalyzes a DD-carboxypeptidase and DD-endopeptidase reaction.
Member: D-alanine--D-alanine ligase, gene ddl (HI_1140), UniProt P44405, EC 6.3.2.4
  2 D-alanine + ATP = D-alanyl-D-alanine + ADP + phosphate + H(+) [RHEA:11224]
  Cofactors: Mg(2+), Mn(2+)
  Location: Cytoplasm
  Evidence for the pathway: by sequence model
Member: Peptidoglycan D,D-transpeptidase FtsI, gene ftsI (HI_1132), UniProt P45059, EC 3.4.16.4
  Preferential cleavage: (Ac)2-L-Lys-D-Ala-|-D-Ala. Also transpeptidation of peptidyl-alanyl moieties that are N-acyl substituents of D-alanine.
  Location: Cell inner membrane; Single-pass membrane protein
  Evidence for the pathway: by sequence model
Member: Probable peptidoglycan glycosyltransferase FtsW, gene ftsW (HI_1137), UniProt P45064, EC 2.4.99.28
  [GlcNAc-(1->4)-Mur2Ac(oyl-L-Ala-gamma-D-Glu-L-Lys-D-Ala-D-Ala)](n)-di-trans,octa-cis-undecaprenyl diphosphate + beta-D-GlcNAc-(1->4)-Mur2Ac(oyl-L-Ala-gamma-D-Glu-L-Lys-D-Ala-D-Ala)-di-trans,octa-cis-undecaprenyl diphosphate = [GlcNAc-(1->4)-Mur2Ac(oyl-L-Ala-gamma-D-Glu-L-Lys-D-Ala-D-Ala)](n+1)-di-trans,octa-cis-undecaprenyl diphosphate + di-trans,octa-cis-undecaprenyl diphosphate + H(+) [RHEA:23708]
  Location: Cell inner membrane; Multi-pass membrane protein
  Function: Peptidoglycan polymerase that is essential for cell division.
  Evidence for the pathway: by sequence model
Member: Phospho-N-acetylmuramoyl-pentapeptide-transferase, gene mraY (HI_1135), UniProt P45062, EC 2.7.8.13
  UDP-N-acetyl-alpha-D-muramoyl-L-alanyl-gamma-D-glutamyl-meso-2,6-diaminopimeloyl-D-alanyl-D-alanine + di-trans,octa-cis-undecaprenyl phosphate = di-trans,octa-cis-undecaprenyl diphospho-N-acetyl-alpha-D-muramoyl-L-alanyl-D-glutamyl-meso-2,6-diaminopimeloyl-D-alanyl-D-alanine + UMP [RHEA:28386]
  Cofactors: Mg(2+)
  Location: Cell inner membrane; Multi-pass membrane protein
  Function: Catalyzes the initial step of the lipid cycle reactions in the biosynthesis of the cell wall peptidoglycan: transfers peptidoglycan precursor phospho-MurNAc-pentapeptide from UDP-MurNAc-pentapeptide onto the lipid carrier undecaprenyl phosphate, yielding undecaprenyl-pyrophosphoryl-MurNAc-pentapeptide, known as lipid I.
  Evidence for the pathway: by sequence model
Member: Penicillin-binding protein 1A, gene mrcA (HI_0440), UniProt P31776, EC 2.4.99.28, 3.4.16.4
  [GlcNAc-(1->4)-Mur2Ac(oyl-L-Ala-gamma-D-Glu-L-Lys-D-Ala-D-Ala)](n)-di-trans,octa-cis-undecaprenyl diphosphate + beta-D-GlcNAc-(1->4)-Mur2Ac(oyl-L-Ala-gamma-D-Glu-L-Lys-D-Ala-D-Ala)-di-trans,octa-cis-undecaprenyl diphosphate = [GlcNAc-(1->4)-Mur2Ac(oyl-L-Ala-gamma-D-Glu-L-Lys-D-Ala-D-Ala)](n+1)-di-trans,octa-cis-undecaprenyl diphosphate + di-trans,octa-cis-undecaprenyl diphosphate + H(+) [RHEA:23708]
  Preferential cleavage: (Ac)2-L-Lys-D-Ala-|-D-Ala. Also transpeptidation of peptidyl-alanyl moieties that are N-acyl substituents of D-alanine.
  Location: Cell inner membrane; Single-pass type II membrane protein
  Function: Cell wall formation. Synthesis of cross-linked peptidoglycan from the lipid intermediates. The enzyme has a penicillin-insensitive transglycosylase N-terminal domain (formation of linear glycan strands) and a penicillin-sensitive transpeptidase C-terminal domain (cross-linking of the peptide subunits).
Member: Penicillin-binding protein 1B, gene mrcB (HI_1725), UniProt P45345, EC 2.4.99.28, 3.4.16.4
  [GlcNAc-(1->4)-Mur2Ac(oyl-L-Ala-gamma-D-Glu-L-Lys-D-Ala-D-Ala)](n)-di-trans,octa-cis-undecaprenyl diphosphate + beta-D-GlcNAc-(1->4)-Mur2Ac(oyl-L-Ala-gamma-D-Glu-L-Lys-D-Ala-D-Ala)-di-trans,octa-cis-undecaprenyl diphosphate = [GlcNAc-(1->4)-Mur2Ac(oyl-L-Ala-gamma-D-Glu-L-Lys-D-Ala-D-Ala)](n+1)-di-trans,octa-cis-undecaprenyl diphosphate + di-trans,octa-cis-undecaprenyl diphosphate + H(+) [RHEA:23708]
  Preferential cleavage: (Ac)2-L-Lys-D-Ala-|-D-Ala. Also transpeptidation of peptidyl-alanyl moieties that are N-acyl substituents of D-alanine.
  Location: Cell inner membrane
  Function: Cell wall formation. Synthesis of cross-linked peptidoglycan from the lipid intermediates. The enzyme has a penicillin-insensitive transglycosylase N-terminal domain (formation of linear glycan strands) and a penicillin-sensitive transpeptidase C-terminal domain (cross-linking of the peptide subunits) (By similarity).
Member: Peptidoglycan D,D-transpeptidase MrdA, gene mrdA (HI_0032), UniProt P44469, EC 3.4.16.4
  Preferential cleavage: (Ac)2-L-Lys-D-Ala-|-D-Ala. Also transpeptidation of peptidyl-alanyl moieties that are N-acyl substituents of D-alanine.
  Location: Cell inner membrane; Single-pass membrane protein
  Function: Catalyzes cross-linking of the peptidoglycan cell wall.
  Evidence for the pathway: by sequence model
Member: Peptidoglycan glycosyltransferase MrdB, gene mrdB (HI_0031), UniProt P44468, EC 2.4.99.28
  [GlcNAc-(1->4)-Mur2Ac(oyl-L-Ala-gamma-D-Glu-L-Lys-D-Ala-D-Ala)](n)-di-trans,octa-cis-undecaprenyl diphosphate + beta-D-GlcNAc-(1->4)-Mur2Ac(oyl-L-Ala-gamma-D-Glu-L-Lys-D-Ala-D-Ala)-di-trans,octa-cis-undecaprenyl diphosphate = [GlcNAc-(1->4)-Mur2Ac(oyl-L-Ala-gamma-D-Glu-L-Lys-D-Ala-D-Ala)](n+1)-di-trans,octa-cis-undecaprenyl diphosphate + di-trans,octa-cis-undecaprenyl diphosphate + H(+) [RHEA:23708]
  Location: Cell inner membrane; Multi-pass membrane protein
  Function: Peptidoglycan polymerase that is essential for cell wall elongation.
  Evidence for the pathway: by sequence model
Member: Biosynthetic peptidoglycan transglycosylase, gene mtgA (HI_0831), UniProt P44890, EC 2.4.99.28
  [GlcNAc-(1->4)-Mur2Ac(oyl-L-Ala-gamma-D-Glu-L-Lys-D-Ala-D-Ala)](n)-di-trans,octa-cis-undecaprenyl diphosphate + beta-D-GlcNAc-(1->4)-Mur2Ac(oyl-L-Ala-gamma-D-Glu-L-Lys-D-Ala-D-Ala)-di-trans,octa-cis-undecaprenyl diphosphate = [GlcNAc-(1->4)-Mur2Ac(oyl-L-Ala-gamma-D-Glu-L-Lys-D-Ala-D-Ala)](n+1)-di-trans,octa-cis-undecaprenyl diphosphate + di-trans,octa-cis-undecaprenyl diphosphate + H(+) [RHEA:23708]
  Location: Cell inner membrane; Single-pass membrane protein
  Evidence for the pathway: by sequence model
Member: UDP-N-acetylglucosamine 1-carboxyvinyltransferase, gene murA (HI_1081), UniProt P45025, EC 2.5.1.7
  phosphoenolpyruvate + UDP-N-acetyl-alpha-D-glucosamine = UDP-N-acetyl-3-O-(1-carboxyvinyl)-alpha-D-glucosamine + phosphate [RHEA:18681]
  Location: Cytoplasm
  Evidence for the pathway: by sequence model
Member: UDP-N-acetylenolpyruvoylglucosamine reductase, gene murB (HI_0268), UniProt P44605, EC 1.3.1.98
  UDP-N-acetyl-alpha-D-muramate + NADP(+) = UDP-N-acetyl-3-O-(1-carboxyvinyl)-alpha-D-glucosamine + NADPH + H(+) [RHEA:12248]
  Cofactors: FAD
  Location: Cytoplasm
  Function: Cell wall formation.
Member: UDP-N-acetylmuramate--L-alanine ligase, gene murC (HI_1139), UniProt P45066, EC 6.3.2.8
  UDP-N-acetyl-alpha-D-muramate + L-alanine + ATP = UDP-N-acetyl-alpha-D-muramoyl-L-alanine + ADP + phosphate + H(+) [RHEA:23372]
  Location: Cytoplasm
Member: UDP-N-acetylmuramoylalanine--D-glutamate ligase, gene murD (HI_1136), UniProt P45063, EC 6.3.2.9
  UDP-N-acetyl-alpha-D-muramoyl-L-alanine + D-glutamate + ATP = UDP-N-acetyl-alpha-D-muramoyl-L-alanyl-D-glutamate + ADP + phosphate + H(+) [RHEA:16429]
  Location: Cytoplasm
  Function: Cell wall formation. Catalyzes the addition of glutamate to the nucleotide precursor UDP-N-acetylmuramoyl-L-alanine (UMA).
Member: UDP-N-acetylmuramoyl-L-alanyl-D-glutamate--2,6-diaminopimelate ligase, gene murE (HI_1133), UniProt P45060, EC 6.3.2.13
  UDP-N-acetyl-alpha-D-muramoyl-L-alanyl-D-glutamate + meso-2,6-diaminopimelate + ATP = UDP-N-acetyl-alpha-D-muramoyl-L-alanyl-gamma-D-glutamyl-meso-2,6-diaminopimelate + ADP + phosphate + H(+) [RHEA:23676]
  Cofactors: Mg(2+)
  Location: Cytoplasm
  Function: Catalyzes the addition of meso-diaminopimelic acid to the nucleotide precursor UDP-N-acetylmuramoyl-L-alanyl-D-glutamate (UMAG) in the biosynthesis of bacterial cell-wall peptidoglycan.
  Evidence for the pathway: by sequence model
Member: UDP-N-acetylmuramoyl-tripeptide--D-alanyl-D-alanine ligase, gene murF (HI_1134), UniProt P45061, EC 6.3.2.10
  D-alanyl-D-alanine + UDP-N-acetyl-alpha-D-muramoyl-L-alanyl-gamma-D-glutamyl-meso-2,6-diaminopimelate + ATP = UDP-N-acetyl-alpha-D-muramoyl-L-alanyl-gamma-D-glutamyl-meso-2,6-diaminopimeloyl-D-alanyl-D-alanine + ADP + phosphate + H(+) [RHEA:28374]
  Location: Cytoplasm
  Function: Involved in cell wall formation. Catalyzes the final step in the synthesis of UDP-N-acetylmuramoyl-pentapeptide, the precursor of murein.
  Evidence for the pathway: by sequence model
Member: UDP-N-acetylglucosamine--N-acetylmuramyl-(pentapeptide) pyrophosphoryl-undecaprenol N-acetylglucosamine transferase, gene murG (HI_1138), UniProt P45065, EC 2.4.1.227
  di-trans,octa-cis-undecaprenyl diphospho-N-acetyl-alpha-D-muramoyl-L-alanyl-D-glutamyl-meso-2,6-diaminopimeloyl-D-alanyl-D-alanine + UDP-N-acetyl-alpha-D-glucosamine = di-trans,octa-cis-undecaprenyl diphospho-[N-acetyl-alpha-D-glucosaminyl-(1->4)]-N-acetyl-alpha-D-muramoyl-L-alanyl-D-glutamyl-meso-2,6-diaminopimeloyl-D-alanyl-D-alanine + UDP + H(+) [RHEA:31227]
  Location: Cell inner membrane; Peripheral membrane protein; Cytoplasmic side
  Evidence for the pathway: by sequence model
Member: Glutamate racemase, gene murI (HI_1739.2), UniProt P52973, EC 5.1.1.3
  L-glutamate = D-glutamate [RHEA:12813]
  Function: Provides the (R)-glutamate required for cell wall biosynthesis.
  Evidence for the pathway: by sequence model
Member: Probable lipid II flippase MurJ, gene murJ (HI_0964), UniProt P44958
  Location: Cell inner membrane; Multi-pass membrane protein
  Function: Involved in peptidoglycan biosynthesis. Transports lipid-linked peptidoglycan precursors from the inner to the outer leaflet of the cytoplasmic membrane.
  Evidence for the pathway: by sequence model
Member: Peptidoglycan editing factor PgeF, gene pgeF (HI_0175), UniProt P44552, EC 3.5.-.-
  Cofactors: Cu(2+), Zn(2+)
  Location: Cytoplasm
  Function: Proofreading amidase that contributes to the maintenance of cell wall composition and integrity (By similarity). It prevents the mis-incorporation of both L-serine and glycine containing precursors into the peptidoglycan (PG) sacculi (By similarity). Acts by hydrolyzing UDP-N-acetylmuramoyl-L-serine (UDP-MurNAc-L-Ser) to release L-serine and UDP-N-acetylmuramoyl-glycine (UDP-MurNAc-Gly) to release glycine, thereby preventing the mis-incorporation of these amino acids into the PG and ensuring that only the correct PG precursor, UDP-MurNAc-L-Ala, is incorporated (By similarity).
  Evidence for the pathway: by similarity
